Complex: Tiam2-PAR-3-aPKC-PAR-6-Cdc42-GTP complex
Species: Rattus norvegicus
Database: CORUM
Description: STEF-DeltaN (Tiam2) interacted with GST-Cdc42-GTPgammaS only in the presence of exogenous PAR-6-aPKC-PAR-3. However, the association of STEF-DeltaN with Cdc42 was not detected in the absence of PAR-3, indicating that STEF forms a complex with activated Cdc42 through the interaction with PAR-3. For pull down analyses immobilized beads were incubated with COS7 cell lysate expressing the indicated proteins.
Functions: small GTPase mediated signal transduction; anisotropic cell growth; neurogenesis; generation of neurons; axis specification; neuron differentiation
Cell line: COS-7 cells
Purification: pull down
Reference: PMID 15723051

Subunits (5):
- Prkci (protein kinase C, iota): Protein kinase C lambda
- Pard3 (par-3 family cell polarity regulator): Partitioning defective 3 homolog
- Cdc42 (cell division cycle 42): Cell division control protein 42 homolog
- Tiam2 (TIAM Rac1 associated GEF 2): T-cell lymphoma invasion and metastasis 2
- Pard6a (par-6 family cell polarity regulator alpha): Partitioning defective 6 homolog alpha
